Relations of Homo sapiens acetoacetyl-[acp] in Recon X, through Pathway Commons
The pairs below are inferred automatically from reactions and complexes. Any citations are for those, not for the pair itself.

acetoacetyl-[acp] is produced from carboxyacetyl-[acyl-carrier protein] [PMID 4452359, 6137188, 7567999, 7834997, 8962082, 11750882].
acetoacetyl-[acp] is used to produce carboxyacetyl-[acyl-carrier protein] [PMID 4452359, 6137188, 7567999, 7834997, 8962082, 11750882].
acetoacetyl-[acp] reacts with carbon dioxide [PMID 4452359, 6137188, 7567999, 7834997, 8962082, 11750882]; holo-[acyl-carrier protein] [PMID 4452359, 6137188, 7567999, 7834997, 8962082, 11750882].